sulfite oxidation
Source: HumanCyc, through Pathway Commons. Organism: Homo sapiens.
The pairs below are inferred automatically from reactions and complexes. Any citations are for those, not for the pair itself.

Network:
- sulfite is consumed under control of SUOX [PMID 956383, 16475804, 17459792].
- sulfite is used to produce hydrogen peroxide, sulfate [PMID 16475804, 17459792].
- SUOX controls production of sulfate [PMID 956383, 14729666, 16475804, 17459792]; hydrogen peroxide [PMID 956383, 16475804, 17459792].

Genes (1): SUOX
Small molecules (3): hydrogen peroxide; sulfate; sulfite